W 7
organism not stated, Comparative Toxicogenomics Database, MeSH C017967

Effects on cell and tissue processes:
- W 7 inhibits the reaction [ESR1 protein results in increased positive regulation of cell population proliferation] (PMID 27580430)
- W 7 results in decreased positive regulation of cyclic-nucleotide phosphodiesterase activity (PMID 3036157)
- W 7 inhibits the reaction [ESR1 protein results in increased positive regulation of DNA-binding transcription factor activity] (PMID 27580430)
